Candidate Homo sapiens genes, from OCR of the figure and alias matching: IK, EGFR, SLC7A11, GPX4

Caption: Graphical abstract illustrating the mechanism of SS in treating BC. The SS directly binds to EGFR and ERK2, which may affect the extracellular binding of ligands to EGFR, intracellular phosphorylation of EGFR, phosphorylation of ERK2 by MEK, formation and nuclear translocation of ERK2 dimers to inactivate the ERK2/MAPK signaling pathway, thereby influencing the expression of the transcription factor E-twenty-six-1 (Ets-1) for SLC7A11, resulting in down-regulation of SLC7A11 expression. This subsequently reduces the GSH/GSSG ratio and GPX4 enzyme activity, leading to an increase in lipid peroxidation accumulation, ultimately promoting ferroptosis, and inhibiting BC progression
Paper: Comprehensive network pharmacology and experimental study to investigate the effect and mechanism of solasonine on breast carcinoma treatment. Wenkai Ge, et al. Cancer Cell Int. 2025;25(NA). PMC11834262, F8
Pathway figure: Graphical abstract illustrating the mechanism of SS in treating BC
